Type: complex
Organism: Homo sapiens

Targets:
[this complex] represses the expression of BDNF by transcriptional regulation. PMID 14593184

Regulator: MECP2/SIN3A/HDAC complex
Identifier: SIGNOR-C360
Members: MECP2, HDAC1, HDAC2, SIN3A